Operon: pliG
Species: Escherichia coli K-12 MG1655
Database: RegulonDB 14.5
Location: 1227071-1227472, reverse strand
Promoter sequences: the transcription start is the capital letter

Genes in order:
1. pliG (b1178): inhibitor of g-type lysozyme

Transcription units:
- pliG; repressed by Zur-Zn2+. Weak evidence, PMID 32385082.
